Organism: Homo sapiens
Source: CORUM
Purification: anti bait coimmunoprecipitation
Reference: PMID 12724401

Subunits (4):
- MLH1 (mutL homolog 1): DNA mismatch repair protein Mlh1
- TOP3A (DNA topoisomerase III alpha): DNA topoisomerase 3-alpha
- BLM (BLM RecQ like helicase): RecQ-like DNA helicase BLM
- RMI1 (RecQ mediated genome instability 1): RecQ-mediated genome instability protein 1

Complex: BLM complex III
Another subunit of the complex was found in the analysis, which has not been further characterized: BLAPp100.
Synonyms: BLM-CIII complex
Functions: nucleus; DNA repair; DNA damage response; chromosome organization
Disease: BLM complex III is involved in Bloom syndrome (BS).
